GIST and apoptosis signaling
Gastrointestinal stromal tumors (GIST): Facing cell death between autophagy and apoptosis. Gloria Ravegnini, et al. Autophagy. 2017;13(3):452-463. PMC5361605, F4

GIST and apoptosis signaling. Survival signals can activate the PtdIns(3,4,5)P3-AKT cascade, which phosphorylates and inactivates the pro-apoptotic BCL2-family member BAD. In GIST, pro-apoptotic proteins, such as BAX, are downregulated and anti-apoptotic regulators are expressed. Anti-apoptotic proteins, including the anti-apoptotic BCL2 family members and inhibitor of apoptosis (IAP) proteins, are regulated by DIABLO/SMAC, which is mutated in GIST samples. IAPs are upregulated in GIST. XIAP/BIRC4, directly inhibits effector caspases, whereas BIRC5/survivin has indirect anti-apoptotic effects by stabilizing XIAP and inhibiting DIABLO. Apoptosis is also regulated through the mitochondrial (intrinsic) pathway. Pro-apoptotic BCL2 family proteins, including, BAX and BCL2L11/BIM, are important mediators of these signals. Activation of mitochondria promotes the release of CYCS/cytochrome C that binds APAF1 to form the apoptosome and subsequent activation of the initiator proCASP9. APAF1 interacts with the pro-apoptotic tumor suppressor FAM96A, which is downregulated in GIST.

Text mining of the figure suggests these Homo sapiens genes: BAX, BCL2, BAD, APAF1, CYCS, DIABLO, CASP9, CASP6, CASP7, CASP3, BIRC5
